EC 3.5.4.B9: cytosine deaminase APOBEC3G (BRENDA) (part 1 of 2)

Protein:
- Homo sapiens, Mus musculus [Chelico 2010, Demorest 2011, Senavirathne 2012, Li 2011, Olson 2012, Rausch 2009, Feng 2011, Sadler 2012, Chelico 2006, Zhang 2003]
- APOBEC3G (Q9HC16); Homo sapiens [Li 2012, Carpenter 2010, Shlyakhtenko 2012, Jaszczur 2013, Coker 2006, Pham 2007, Furukawa 2009, Holden 2008, Suspene 2004, Monajemi 2012, Lu 2015, Holtz 2013, Zhu 2015, Adolph 2018, Maiti 2018]

Natural substrates and products:
- the enzyme binds randomly to single-stranded DNA, then jumps and slides processively to deaminate target motifs. Preferential deamination of the third C is observed in the motif 5'-AAACCCAAA-3' while deamination at the first C is not observed. The replacement of AAA with TTT at the 3' side of CCC results in a 20fold inhibition of deamination. The replacement of AGA by TTT at the 5' side of CCC results in about a 5fold reduction in specific activity. Similar binding constants are observed with single-stranded DNA substrates ranging from 10 to 69 nucleotides whereas binding is reduced sharply for a 9-nucleotide substrate. When confronting partially double-stranded DNA, to which the enzyme cannot bind, sliding is lost but jumping is retained. The enzyme shows catalytic orientational specificity such that deamination occurs predominantly 3'-5' without requiring hydrolysis of a nucleotide cofactor; Homo sapiens [Chelico 2006]
- the enzyme binds with similar efficiency to the 5' and 3' single-stranded DNA substrates and binds the single-stranded region of the gap-DNA substrates with the same efficiency as tail-DNA. Enzyme monomers, dimers, and higher-order oligomers can bind single-stranded DNA substrates in a manner independent of strand polarity and availability of free single-stranded DNA ends. The efficiency of complex formation decreases about 3 times for the 18single-stranded-tail-DNA compared to that for the longer 69single-stranded-tail-DNA hybrid substrate; Homo sapiens [Shlyakhtenko 2012]
- the enzyme deaminates C -> U on single-stranded DNA, but favors 5'CCCC target motifs with a preference for the 3'C, and its specific activity is strongly influenced by nucleotides surrounding the 5'CCC target motif; Homo sapiens [Jaszczur 2013]
- the enzyme does not effectively bind substrates shorter than 10 nucleotides. Substrates containing 5'-methyldeoxycytidine 2'-deoxy-5-aza-5,6-dihydrocytidine, 2'-deoxy-4-ethylcytidine and 2'-deoxyzebularine at position -1 are deaminated by the enzyme with 62%, 25%, 19%, and 9% efficiency, respectively, Substrates containing N3-methyl cytidine or isocytidine at position -1 are not appreciably deaminated by the enzyme; Homo sapiens [Rausch 2009]
- the enzyme has a catalytically inactive N-terminal CD1 domain that mediates processivity and an active C-terminal CD2 domain that catalyzes deaminations. The enzyme cannot bind well to double-stranded DNA. Native enzyme is still able to processively deaminate two C residues with a double-stranded DNA region in-between, but with a 2fold decrease in the processivity factor; Homo sapiens [Feng 2011]
- 2'-deoxycytidine + H2O -> 2'-deoxyuridine + NH3 (in ssDNA); Homo sapiens [Chelico 2010]
- cytosine in single-stranded DNA + H2O -> uracil in single-stranded DNA + NH3 (the APOBEC3 enzymes are a double-edged sword that can catalyze deamination of cytosine in genomic DNA, which results in potential genomic instability due to the many mutagenic fates of uracil. The enzymes must be able to efficiently deaminate transiently available single-stranded DNA during reverse transcription, replication, or transcription. Specific biochemical characteristics promote deamination in each situation to increase enzyme efficiency through processivity, rapid enzyme cycling between substrates, or oligomerization state); Homo sapiens [Adolph 2018]
- cytosine in single-stranded viral DNA + H2O -> uracil in single-stranded viral DNA + NH3; Homo sapiens [Li 2012, Jaszczur 2013, Olson 2012, Sadler 2012, Chelico 2006, Zhang 2003, Lu 2015, Holtz 2013, Zhu 2015]
- cytosine in single-stranded viral DNA + H2O -> uracil in single-stranded viral DNA + NH3 (cytosine deamination occurs preferentially in CpC (5'GpG/CpC5')); Homo sapiens [Suspene 2004]
- cytosine in single-stranded viral DNA + H2O -> uracil in single-stranded viral DNA + NH3 (in vitro, the enzyme has a preferred sequence motif of T/CCC and shows a 3'->5' like processivity); Homo sapiens [Coker 2006]
- cytosine in single-stranded viral DNA + H2O -> uracil in single-stranded viral DNA + NH3 (native enzyme demonstrates a preference for deamination of the C residue proximal to the 5'-ssDNA end in the 5'CCC motif and deaminates the two C residues processively); Homo sapiens [Feng 2011]
- cytosine in single-stranded viral DNA + H2O -> uracil in single-stranded viral DNA + NH3 (phage M13mp2 circular DNA containing a series of in-frame 5'-AAACCCAAA hot motifs embedded in lacZalpha reporter sequence located within a single-stranded gapped region of M13 double-stranded DNA. The third C in the 5'-AAACCCAAA motif is deaminated predominantly); Homo sapiens [Senavirathne 2012]
- cytosine in single-stranded viral DNA + H2O -> uracil in single-stranded viral DNA + NH3 (the APOBEC3 enzymes are a double-edged sword that can catalyze deamination of cytosine in genomic DNA, which results in potential genomic instability due to the many mutagenic fates of uracil. The enzymes must be able to efficiently deaminate transiently available single-stranded DNA during reverse transcription, replication, or transcription. Specific biochemical characteristics promote deamination in each situation to increase enzyme efficiency through processivity, rapid enzyme cycling between substrates, or oligomerization state); Homo sapiens [Adolph 2018]
- cytosine in single-stranded viral DNA + H2O -> uracil in single-stranded viral DNA + NH3 (the enzyme carries out processive cytosine deamination by randomly binding, sliding and jumping bidirectionally on single-stranded DNA. The deamination by the enzyme proceeds predominantly 3'->5', resulting in preferential deamination at the target located closer to the 5' end of substrate. The enzyme favors deamination at the 5'C residue in the hot-spot motif CCC); Homo sapiens [Pham 2007]
- cytosine in single-stranded viral DNA + H2O -> uracil in single-stranded viral DNA + NH3 (the enzyme strongly prefers cytosines in a run of C's usually targeting the last base in the run. The enzyme readily converts the third cytosine in CCC to uracil but does not convert the first or the second cytosine in the sequence at detectable levels); Homo sapiens [Carpenter 2010]
- cytosine in single-stranded viral DNA + H2O -> uracil in single-stranded viral DNA + NH3 (the enzyme targets 5'-CCCA-3' sequences with 5'-AAACCCAAA-3' recognized most efficiently); Homo sapiens [Rausch 2009]
- cytosine in single-stranded viral DNA + H2O -> uracil in single-stranded viral DNA + NH3 (the full-length enzyme processively deaminates cytidine in two 5'-CCC-3' motifs located on a single-stranded DNA substrate, during one binding event. The full-length enzyme also exerts a 3' to 5' deamination bias by preferentially deaminating the cytidine in the CCC motif near the 5'end of the single-stranded DNA substrate); Homo sapiens [Holden 2008]
- deoxycytosine in single-stranded viral DNA + H2O -> deoxyuridine in single-stranded viral DNA + NH3; Homo sapiens [Monajemi 2012]

Substrates and products:
- APOBEC3G cytidine deaminase contracts ssDNA in a deamination motif-dependent manner, presence of bidirectional quasi-localized scanning of APOBEC3G cytidine deaminase occurring proximal to a 5' hot motif, a motif-dependent DNA contraction greatest for 5' hot before 3' hot before 5' cold motifs, and diminished mobility at low salt, overview; Homo sapiens [Senavirathne 2012]
- the enzyme alone extensively deaminates cDNA independently of reverse transcriptase. The cDNA has to be free of its RNA template to allow deamination. Deoxycytosine or dCTP are poor substrates; Homo sapiens [Suspene 2004]
- the enzyme cannot readily deaminate a cytosine dinucleotide in single-stranded DNA stem structures or in nucleotide base loops composed of three bases. Single-stranded nucleotide loops up to seven bases in length are poor targets for enzyme activity unless cytosine residues flank the cytosine dinucleotide. The enzyme favors adenines, cytosines and thymines flanking the cytosine dinucleotide target in unstructured regions of single-stranded DNA. Low cytosine deaminase activity is detected when guanines flank the cytosine dinucleotide; Homo sapiens [Holtz 2013]
- the preferred sequence context for wild-type hA3G is GG. In the CD2-1 mutant variants, both TGG and GGG are preferred, while the wild-type prefers TGG; Homo sapiens [Li 2011]
- 5'-AAAGAGAAAGAGAAACCCAAAGAGGAAAGGTGAGGAGAA-3' + H2O -> 5'-AAAGAGAAAGAGAAACCUAAAGAGGAAAGGTGAGGAGAA-3' + NH3 (the enzyme targets 5'-CCCA-3' sequences with 5'-AAACCCAAA-3' recognized most efficiently); Homo sapiens [Rausch 2009]
- cytosine in single-stranded DNA + H2O -> uracil in single-stranded DNA + NH3; Homo sapiens [Adolph 2018]
- cytosine in single-stranded viral DNA + H2O -> uracil in single-stranded viral DNA + NH3; Homo sapiens [Adolph 2018]
- cytosine in single-stranded viral DNA + H2O -> uracil in single-stranded viral DNA + NH3 (minus strand deamination occurs preferentially at a CCCA sequence. The third cytidine of the d(CCCA) segment is deaminated at an early stage and that then the second one is deaminated at a late stage, so the deamination is carried out in a strict 3'-5' order); Homo sapiens [Furukawa 2009]
- TTTCCCCGC + H2O -> TTTCCUCGC + NH3 (sequence with highest deamination rate); Homo sapiens [Suspene 2004]

Metals and ions:
- Mg2+ (large increase in the mobility of APOBEC3G cytidine deaminase on ssDNA at higher salt, Mg2+ or NaCl); Homo sapiens [Senavirathne 2012]
- NaCl (large increase in the mobility of APOBEC3G cytidine deaminase on ssDNA at higher salt, Mg2+ or NaCl); Homo sapiens [Senavirathne 2012]
- Zn2+ (contains a zinc atom in the active site); Homo sapiens [Holden 2008]
- Zn2+ (contains two zinc finger domains); Homo sapiens [Zhang 2003]
- Zn2+ (contains zinc); Homo sapiens [Jaszczur 2013, Rausch 2009]
- Zn2+ (the active site of the carboxy-terminal domain contains a Zn2+ ion); Homo sapiens [Carpenter 2010]
- Zn2+ (the enzyme contains a catalytic zinc atom); Homo sapiens [Olson 2012]

Activators (+):
- large increase in the mobility of APOBEC3G cytidine deaminase on ssDNA at higher salt, Mg2+ or NaCl; Homo sapiens [Senavirathne 2012]

Inhibitors (-):
- not inhibited by 4-amino-1,2,4-triazol-3-ol, 4-amino-5-methyl-1,2,4-triazol-3-ol, 6-(4-methoxyphenyl)-3-methyl-1,2,4-triazolo[3,4-b]-[1,3,4]thiadiazole, and 3-(benzylthio)-5-methyl-1,2,4-triazol-4-amine; Homo sapiens [Olson 2012]
- the virion infectivity factor of HIV binds cytoplasmic enzyme marking it for degradation; Homo sapiens [Monajemi 2012]
- (12bS)-5,6,6a,7,8,12b-hexahydrobenzo[a]phenanthridine-10,11-diol; Homo sapiens [Li 2012]
- (1R,2S)-2-(methylamino)-1-phenylpropan-1-ol; Homo sapiens [Li 2012]
- (2E)-3-(3,4-dihydroxyphenyl)prop-2-enoic acid; Homo sapiens [Li 2012]
- (2S)-3-(3,4-dihydroxyphenyl)-2-hydrazinyl-2-methylpropanoic acid; Homo sapiens [Li 2012]
- (3,4-dihydroxyphenyl)acetic acid; Homo sapiens [Li 2012]
- (5E)-N-methyl-2,3-diphenyl-1,2,4-thiadiazol-5(2H)-imine; Homo sapiens [Li 2012]
- (6aR)-6-(prop-2-en-1-yl)-5,6,6a,7-tetrahydro-4H-dibenzo[de,g]quinoline-10,11-diol; Homo sapiens [Li 2012]
- (6aR)-6-methyl-5,6,6a,7-tetrahydro-4H-dibenzo[de,g]quinoline-10,11-diol; Homo sapiens [Li 2012]
- (6aR)-6-methyl-5,6,6a,7-tetrahydro-4H-dibenzo[de,g]quinoline-2,10,11-triol; Homo sapiens [Li 2012]
- (6aR)-6-propyl-5,6,6a,7-tetrahydro-4H-dibenzo[de,g]quinoline-10,11-diol; Homo sapiens [Li 2012]
- (6R,7R)-3-[(acetyloxy)methyl]-8-oxo-7-[2-[(pyridin-4-yl)sulfanyl]acetamido]-5-thia-1-azabicyclo[4.2.0]oct-2-ene-2-carboxylic acid; Homo sapiens [Li 2012]
- 1-phenyl-2,3,4,5-tetrahydro-1H-3-benzazepine-7,8-diol; Homo sapiens [Li 2012]
- 2-[(E)-2-(3,4-dihydroxyphenyl)ethenyl]-6-hydroxy-4H-pyran-4-one; Homo sapiens [Li 2012]
- 2-[methyl(nitroso)amino]benzene-1,4-diol; Homo sapiens [Li 2012]
- 2-amino-3-(2,4,5-trihydroxyphenyl)propanoic acid; Homo sapiens [Li 2012]
- 2-Iodoacetamide; Homo sapiens [Li 2012]
- 2-phenyl-1,2-benzoselenazol-3(2H)-one; Homo sapiens [Li 2012]
- 3,3'-[(3-carboxy-4-oxocyclohexa-2,5-dien-1-yl)methanediyl]bis(6-hydroxybenzoic acid); Homo sapiens [Li 2012]
- 3,5,7-trihydroxy-2-(3,4,5-trihydroxyphenyl)-4H-chromen-4-one; Homo sapiens [Li 2012]
- 4,4'-(2,3-dimethylbutane-1,4-diyl)dibenzene-1,2-diol; Homo sapiens [Li 2012]
- 4-(4,5,6,7-tetrahydrothieno[2,3-c]pyridin-4-yl)benzene-1,2-diol; Homo sapiens [Li 2012]
- 4-[(2-sulfanyl-1H-imidazol-1-yl)methyl]phenol; Homo sapiens [Li 2012]
- 4-[(4-bromobenzylidene)amino]-1,2,4-triazole-3-thiol (MN256.0105, 99% inhibition at 0.02 mM); Homo sapiens [Olson 2012]
- 4-[(4-methoxybenzylidene)amino]-5-methyl-1,2,4-triazole-3-thiol; Homo sapiens [Olson 2012]
- 4-[(E)-2-(3,5-dihydroxyphenyl)ethenyl]benzene-1,2-diol; Homo sapiens [Li 2012]
- 4-[methyl(nitroso)amino]benzene-1,2-diol; Homo sapiens [Li 2012]
- 4-amino-5-methyl-1,2,4-triazole-3-thiol; Homo sapiens [Olson 2012]
- 6-amino-5,6,7,8-tetrahydronaphthalene-2,3-diol; Homo sapiens [Li 2012]
- aurothio-beta-D-glucose; Homo sapiens [Li 2012]
- benzene-1,4-diol; Homo sapiens [Li 2012]
- cephapirin; Homo sapiens [Li 2012]
- cyclohexa-2,5-diene-1,4-dione; Homo sapiens [Li 2012]
- methyl 2-amino-3-(3,4-dihydroxyphenyl)propanoate; Homo sapiens [Li 2012]
- N-(3-thio-5-methyl-1,2,4-triazol-4-yl)benzamide; Homo sapiens [Olson 2012]
- N-[(4bS,8R,8aS)-7-(cyclopropylmethyl)-1,8a-dihydroxy-5,6,7,8,8a,9,14,14b-octahydro-4,8-methano[1]benzofuro[2,3-a]pyrido[4,3-b]carbazol-11-yl]guanidine; Homo sapiens [Li 2012]
- N-[2-(3,4-dihydroxyphenyl)ethyl]acetamide; Homo sapiens [Li 2012]
- p-chloromercuribenzoate; Homo sapiens [Li 2012]
- tetrasodium 3-[(E)-[4-formyl-5,6-dihydroxy-3-[(phosphonatoperoxy)methyl]pyridin-2-yl]diazenyl]-7-nitronaphthalene-1,5-disulfonate; Homo sapiens [Li 2012]

IC50:
- 0.00013 mM for p-chloromercuribenzoate (at pH 7.8 and 37°C); Homo sapiens [Li 2012]
- 0.00017 mM for cyclohexa-2,5-diene-1,4-dione (at pH 7.8 and 37°C); Homo sapiens [Li 2012]
- 0.00036 mM for aurothio-beta-D-glucose (at pH 7.8 and 37°C); Homo sapiens [Li 2012]
- 0.00043 mM for 2-[methyl(nitroso)amino]benzene-1,4-diol (at pH 7.8 and 37°C); Homo sapiens [Li 2012]
- 0.00045 mM for N-[2-(3,4-dihydroxyphenyl)ethyl]acetamide (at pH 7.8 and 37°C); Homo sapiens [Li 2012]
- 0.00049 mM for 3,3'-[(3-carboxy-4-oxocyclohexa-2,5-dien-1-yl)methanediyl]bis(6-hydroxybenzoic acid) (at pH 7.8 and 37°C); Homo sapiens [Li 2012]
- 0.00059 mM for (12bS)-5,6,6a,7,8,12b-hexahydrobenzo[a]phenanthridine-10,11-diol (at pH 7.8 and 37°C); Homo sapiens [Li 2012]
- 0.0007 mM for 6-amino-5,6,7,8-tetrahydronaphthalene-2,3-diol (at pH 7.8 and 37°C); Homo sapiens [Li 2012]
- 0.0013 mM for (1R,2S)-2-(methylamino)-1-phenylpropan-1-ol (at pH 7.8 and 37°C); Homo sapiens [Li 2012]
- 0.0013 mM for (6aR)-6-methyl-5,6,6a,7-tetrahydro-4H-dibenzo[de,g]quinoline-10,11-diol (at pH 7.8 and 37°C); Homo sapiens [Li 2012]
- 0.0013 mM for 4-(4,5,6,7-tetrahydrothieno[2,3-c]pyridin-4-yl)benzene-1,2-diol (at pH 7.8 and 37°C); Homo sapiens [Li 2012]
- 0.0017 mM for (6aR)-6-methyl-5,6,6a,7-tetrahydro-4H-dibenzo[de,g]quinoline-2,10,11-triol (at pH 7.8 and 37°C); Homo sapiens [Li 2012]
- 0.0018 mM for 4-[(E)-2-(3,5-dihydroxyphenyl)ethenyl]benzene-1,2-diol (at pH 7.8 and 37°C); Homo sapiens [Li 2012]
- 0.002 mM for 2-[(E)-2-(3,4-dihydroxyphenyl)ethenyl]-6-hydroxy-4H-pyran-4-one (at pH 7.8 and 37°C); Homo sapiens [Li 2012]
- 0.0026 mM for benzene-1,4-diol (at pH 7.8 and 37°C); Homo sapiens [Li 2012]
- 0.0028 mM for 2-phenyl-1,2-benzoselenazol-3(2H)-one (at pH 7.8 and 37°C); Homo sapiens [Li 2012]
- 0.0029 mM for (6aR)-6-(prop-2-en-1-yl)-5,6,6a,7-tetrahydro-4H-dibenzo[de,g]quinoline-10,11-diol (at pH 7.8 and 37°C); Homo sapiens [Li 2012]
- 0.003 mM for 2-Iodoacetamide (at pH 7.8 and 37°C); Homo sapiens [Li 2012]
- 0.0034 mM for 3,5,7-trihydroxy-2-(3,4,5-trihydroxyphenyl)-4H-chromen-4-one (at pH 7.8 and 37°C); Homo sapiens [Li 2012]
- 0.0035 mM for 4-[(2-sulfanyl-1H-imidazol-1-yl)methyl]phenol (at pH 7.8 and 37°C); Homo sapiens [Li 2012]
- 0.0039 mM for 4-[(4-methoxybenzylidene)amino]-5-methyl-1,2,4-triazole-3-thiol (at pH 7.4 and 37°C); Homo sapiens [Olson 2012]
- 0.004 mM for 2-amino-3-(2,4,5-trihydroxyphenyl)propanoic acid (at pH 7.8 and 37°C); Homo sapiens [Li 2012]
- 0.0043 mM for 4-[(4-bromobenzylidene)amino]-1,2,4-triazole-3-thiol (at pH 7.4 and 37°C); Homo sapiens [Olson 2012]
- 0.0053 mM for (2S)-3-(3,4-dihydroxyphenyl)-2-hydrazinyl-2-methylpropanoic acid (at pH 7.8 and 37°C); Homo sapiens [Li 2012]
- 0.0056 mM for tetrasodium 3-[(E)-[4-formyl-5,6-dihydroxy-3-[(phosphonatoperoxy)methyl]pyridin-2-yl]diazenyl]-7-nitronaphthalene-1,5-disulfonate (at pH 7.8 and 37°C); Homo sapiens [Li 2012]
- 0.0061 mM for 4-amino-5-methyl-1,2,4-triazole-3-thiol (at pH 7.4 and 37°C); Homo sapiens [Olson 2012]
- 0.0064 mM for (6aR)-6-propyl-5,6,6a,7-tetrahydro-4H-dibenzo[de,g]quinoline-10,11-diol (at pH 7.8 and 37°C); Homo sapiens [Li 2012]
- 0.0064 mM for N-[(4bS,8R,8aS)-7-(cyclopropylmethyl)-1,8a-dihydroxy-5,6,7,8,8a,9,14,14b-octahydro-4,8-methano[1]benzofuro[2,3-a]pyrido[4,3-b]carbazol-11-yl]guanidine (at pH 7.8 and 37°C); Homo sapiens [Li 2012]
- 0.0075 mM for (6R,7R)-3-[(acetyloxy)methyl]-8-oxo-7-[2-[(pyridin-4-yl)sulfanyl]acetamido]-5-thia-1-azabicyclo[4.2.0]oct-2-ene-2-carboxylic acid (at pH 7.8 and 37°C); Homo sapiens [Li 2012]
- 0.0082 mM for N-(3-thio-5-methyl-1,2,4-triazol-4-yl)benzamide (at pH 7.4 and 37°C); Homo sapiens [Olson 2012]
- 0.0088 mM for 4,4'-(2,3-dimethylbutane-1,4-diyl)dibenzene-1,2-diol (at pH 7.8 and 37°C); Homo sapiens [Li 2012]
- 0.0091 mM for 4-[methyl(nitroso)amino]benzene-1,2-diol (at pH 7.8 and 37°C); Homo sapiens [Li 2012]
- 0.013 mM for cephapirin (at pH 7.8 and 37°C); Homo sapiens [Li 2012]
- 0.013 mM for methyl 2-amino-3-(3,4-dihydroxyphenyl)propanoate (at pH 7.8 and 37°C); Homo sapiens [Li 2012]
- 0.019 mM for (3,4-dihydroxyphenyl)acetic acid (at pH 7.8 and 37°C); Homo sapiens [Li 2012]
- 0.027 mM for 1-phenyl-2,3,4,5-tetrahydro-1H-3-benzazepine-7,8-diol (at pH 7.8 and 37°C); Homo sapiens [Li 2012]
- 0.029 mM for (5E)-N-methyl-2,3-diphenyl-1,2,4-thiadiazol-5(2H)-imine (at pH 7.8 and 37°C); Homo sapiens [Li 2012]
- 0.085 mM for (2E)-3-(3,4-dihydroxyphenyl)prop-2-enoic acid (at pH 7.8 and 37°C); Homo sapiens [Li 2012]

KM:
- pre-steady state and steady state kinetics, stopped-flow fluorescence measurements, detailed overview; Homo sapiens [Chelico 2010]
- 0.01615 mM for cytosine in single-stranded viral DNA (mutant enzyme Q380A, at pH 7.5 and 37°C); Homo sapiens [Lu 2015]
- 0.01846 mM for cytosine in single-stranded viral DNA (mutant enzyme P210G, at pH 7.5 and 37°C); Homo sapiens [Lu 2015]
- 0.02042 mM for cytosine in single-stranded viral DNA (wild type enzyme, at pH 7.5 and 37°C); Homo sapiens [Lu 2015]
- 0.02252 mM for cytosine in single-stranded viral DNA (mutant enzyme F268A, at pH 7.5 and 37°C); Homo sapiens [Lu 2015]
- 0.02705 mM for cytosine in single-stranded viral DNA (mutant enzyme R374A, at pH 7.5 and 37°C); Homo sapiens [Lu 2015]
- 0.03306 mM for cytosine in single-stranded viral DNA (mutant enzyme H248G, at pH 7.5 and 37°C); Homo sapiens [Lu 2015]
- 0.03325 mM for cytosine in single-stranded viral DNA (mutant enzyme H250A, at pH 7.5 and 37°C); Homo sapiens [Lu 2015]
- 0.06323 mM for cytosine in single-stranded viral DNA (mutant enzyme R376A, at pH 7.5 and 37°C); Homo sapiens [Lu 2015]
- 0.08188 mM for cytosine in single-stranded viral DNA (mutant enzyme P210A, at pH 7.5 and 37°C); Homo sapiens [Lu 2015]
- 0.1189 mM for cytosine in single-stranded viral DNA (mutant enzyme D370A, at pH 7.5 and 37°C); Homo sapiens [Lu 2015]
- 0.1639 mM for cytosine in single-stranded viral DNA (mutant enzyme R256A, at pH 7.5 and 37°C); Homo sapiens [Lu 2015]
- 0.2785 mM for cytosine in single-stranded viral DNA (mutant enzyme Q245A, at pH 7.5 and 37°C); Homo sapiens [Lu 2015]
- 0.3944 mM for cytosine in single-stranded viral DNA (mutant enzyme D264A, at pH 7.5 and 37°C); Homo sapiens [Lu 2015]

kcat:
- 0.000083 s-1 for cytosine in single-stranded viral DNA (mutant enzyme R374A, at pH 7.5 and 37°C); Homo sapiens [Lu 2015]
- 0.000102 s-1 for cytosine in single-stranded viral DNA (mutant enzyme P210A, at pH 7.5 and 37°C); Homo sapiens [Lu 2015]
- 0.000165 s-1 for cytosine in single-stranded viral DNA (mutant enzyme P210G, at pH 7.5 and 37°C); Homo sapiens [Lu 2015]
- 0.00017 s-1 for cytosine in single-stranded viral DNA (mutant enzyme D370A, at pH 7.5 and 37°C); Homo sapiens [Lu 2015]
- 0.0002 s-1 for cytosine in single-stranded viral DNA (mutant enzyme R256A, at pH 7.5 and 37°C); Homo sapiens [Lu 2015]
- 0.000517 s-1 for cytosine in single-stranded viral DNA (mutant enzyme F268A, at pH 7.5 and 37°C); Homo sapiens [Lu 2015]
- 0.00085 s-1 for cytosine in single-stranded viral DNA (mutant enzyme R376A, at pH 7.5 and 37°C); Homo sapiens [Lu 2015]
- 0.001 s-1 for cytosine in single-stranded viral DNA (mutant enzyme Q380A, at pH 7.5 and 37°C); Homo sapiens [Lu 2015]
- 0.0014 s-1 for cytosine in single-stranded viral DNA (mutant enzyme Q245A, at pH 7.5 and 37°C); Homo sapiens [Lu 2015]
- 0.0018 s-1 for cytosine in single-stranded viral DNA (wild type enzyme, at pH 7.5 and 37°C); Homo sapiens [Lu 2015]
- 0.002 s-1 for cytosine in single-stranded viral DNA (mutant enzyme D264A, at pH 7.5 and 37°C); Homo sapiens [Lu 2015]
- 0.0047 s-1 for cytosine in single-stranded viral DNA (mutant enzyme H248G, at pH 7.5 and 37°C); Homo sapiens [Lu 2015]
- 0.008 s-1 for cytosine in single-stranded viral DNA (mutant enzyme H250A, at pH 7.5 and 37°C); Homo sapiens [Lu 2015]

kcat/KM:
- 0.0012 mM-1 s-1 for cytosine in single-stranded viral DNA (mutant enzyme P210A, at pH 7.5 and 37°C); Homo sapiens [Lu 2015]
- 0.0012 mM-1 s-1 for cytosine in single-stranded viral DNA (mutant enzyme R256A, at pH 7.5 and 37°C); Homo sapiens [Lu 2015]
- 0.0031 mM-1 s-1 for cytosine in single-stranded viral DNA (mutant enzyme R374A, at pH 7.5 and 37°C); Homo sapiens [Lu 2015]
- 0.0046 mM-1 s-1 for cytosine in single-stranded viral DNA (mutant enzyme D264A, at pH 7.5 and 37°C); Homo sapiens [Lu 2015]
- 0.005 mM-1 s-1 for cytosine in single-stranded viral DNA (mutant enzyme Q245A, at pH 7.5 and 37°C); Homo sapiens [Lu 2015]
- 0.009 mM-1 s-1 for cytosine in single-stranded viral DNA (mutant enzyme P210G, at pH 7.5 and 37°C); Homo sapiens [Lu 2015]
- 0.0135 mM-1 s-1 for cytosine in single-stranded viral DNA (mutant enzyme R376A, at pH 7.5 and 37°C); Homo sapiens [Lu 2015]
- 0.01425 mM-1 s-1 for cytosine in single-stranded viral DNA (mutant enzyme H248G, at pH 7.5 and 37°C); Homo sapiens [Lu 2015]
- 0.0143 mM-1 s-1 for cytosine in single-stranded viral DNA (mutant enzyme D370A, at pH 7.5 and 37°C); Homo sapiens [Lu 2015]
- 0.023 mM-1 s-1 for cytosine in single-stranded viral DNA (mutant enzyme F268A, at pH 7.5 and 37°C); Homo sapiens [Lu 2015]
- 0.062 mM-1 s-1 for cytosine in single-stranded viral DNA (mutant enzyme Q380A, at pH 7.5 and 37°C); Homo sapiens [Lu 2015]
- 0.09 mM-1 s-1 for cytosine in single-stranded viral DNA (wild type enzyme, at pH 7.5 and 37°C); Homo sapiens [Lu 2015]
- 0.24 mM-1 s-1 for cytosine in single-stranded viral DNA (mutant enzyme H250A, at pH 7.5 and 37°C); Homo sapiens [Lu 2015]

Function:
- metabolism (the APOBEC3 family has many roles, such as restricting endogenous and exogenous retrovirus replication and retrotransposon insertion events and reducing DNA-induced inflammation); Homo sapiens [Adolph 2018]
- metabolism (the enzyme generates cytidine to deoxyuridine mutations in single-stranded DNA, and is capable of restricting replication of HIV-1 by generating mutations in viral genome); Homo sapiens [Maiti 2018]
- physiological function (APOBEC3G is a single-stranded DNA cytidine deaminase capable of restricting retroviral replication); Homo sapiens [Suspene 2004]
- physiological function (APOBEC3G protein inhibits HCV replication through direct binding at non-structural protein NS3 at its C-terminus, which is responsible for NS3's helicase and NTPase activities); Homo sapiens [Zhu 2015]
- physiological function (the enzyme causes C to T mutations in the cDNA copy of the HIV-1 genome); Homo sapiens [Carpenter 2010]
- physiological function (the enzyme causes mutational diversity by initiating mutations on regions of single-stranded DNA. The enzyme enters the cytoplasm of the targeted T cell and catalyzes C deaminations on reverse transcribed cDNA causing HIV-1 retroviral inactivation. Enzyme-initiated mutations boost human fitness and restricts HIV-1 replication in the absence of the viral infectivity factor. The enzyme is involved in hepatic metastasis of colorectal cancer); Homo sapiens [Jaszczur 2013]
- physiological function (the enzyme exhibits anti-human immunodeficiency virus-1 (HIV-1) activity by deaminating cytidines of the minus strand of HIV-1. Virus infectivity factor of HIV-1 counteracts the anti-HIV-1 activity of the enzyme); Homo sapiens [Furukawa 2009]
- physiological function (the enzyme inhibits HIV replication and inhibits retroviral infection by deaminating first strand cDNA, generating viral DNA mutations and potential viral elimination); Homo sapiens [Coker 2006]
- physiological function (the enzyme is a single-stranded DNA cytosine deaminase that functions in innate immunity against retroviruses and retrotransposons. The enzyme can potently restrict virus infectivity factor-deficient HIV-1 replication by catalyzing excessive levels of G->A hypermutation. Sublethal levels of enzyme-catalyzed mutation may contribute to the high level of HIV-1 fitness and its incurable prognosis); Homo sapiens [Olson 2012]
- physiological function (the enzyme is an endogenous inhibitor of human immunodeficiency virus type 1 (HIV-1) replication, able to induce G to A hypermutation in newly synthesized viral DNA); Homo sapiens [Zhang 2003]
- physiological function (the enzyme is an important component of the cellular innate immune response to retroviral infection. The enzyme APOBEC3G can extinguish HIV-1 infectivity by its incorporation into virus particles and subsequent cytosine deaminase activity that attacks the nascent viral cDNA during reverse transcription, causing lethal mutagenesis. The enzyme can also induce sublethal mutagenesis, which maintains virus infectivity and contribute to HIV-1 variation); Homo sapiens [Sadler 2012]
- physiological function (the enzyme is capable of blocking retrovirus replication by editing viral cDNA and impairing reverse transcription); Homo sapiens [Shlyakhtenko 2012]
- physiological function (the enzyme is encapsulated by the HIV virion and facilitates restriction of HIV-1 infection in T cells by deaminating cytosines in nascent minus-strand complementary DNA); Homo sapiens [Chelico 2006]
- physiological function (the enzyme mutates the human immunodeficiency virus (HIV) genome by converting deoxycytidine to deoxyuridine in signature trinucleotides (CCC, TCC) on minus strand viral DNA during reverse transcription. The enzyme restricts viral propagation by degrading or incapacitating the coding ability of the HIV genome. The enzyme contributes to the evasion of adaptive immunity by HIV); Homo sapiens [Monajemi 2012]
- physiological function (the enzyme restricts replication of HIV-1 by inducing viral genome mutagenesis through deamination of cytosine to uracil on HIV-1 cDNA processively through jumping and sliding. The jumping and sliding of Apo3G is needed for efficient mutational inactivation of HIV-1); Homo sapiens [Feng 2011]
- physiological function (the single-stranded DNA-dependent cytosine deaminase inactivates HIV-1 in T cells by C to T hypermutation); Homo sapiens [Senavirathne 2012]

References:
[Chelico 2010] Chelico, L.; Prochnow, C.; Erie, D.A.; Chen, X.S.; Goodman, M.F. Structural model for deoxycytidine deamination mechanisms of the HIV-1 inactivation enzyme APOBEC3G (2010), J. Biol. Chem., 285, 16195-16205.
[Li 2012] Li, M.; Shandilya, S.M.; Carpenter, M.A.; Rathore, A.; Brown, W.L.; Perkins, A.L.; Harki, D.A.; Solberg, J.; Hook, D.J.; Pandey, K.K.; Parniak, M.A.; Johnson, J.R.; Krogan, N.J.; Somasundaran, M.; Ali, A.; Schiffer, C.A.; Harris, R.S. First-in-class small molecule inhibitors of the single-strand DNA cytosine deaminase APOBEC3G (2012), ACS Chem. Biol., 7, 506-517.
[Carpenter 2010] Carpenter, M.A.; Rajagurubandara, E.; Wijesinghe, P.; Bhagwat, A.S. Determinants of sequence-specificity within human AID and APOBEC3G (2010), DNA Repair, 9, 579-587.
[Demorest 2011] Demorest, Z.L.; Li, M.; Harris, R.S. Phosphorylation directly regulates the intrinsic DNA cytidine deaminase activity of activation-induced deaminase and APOBEC3G protein (2011), J. Biol. Chem., 286, 26568-26575.
[Senavirathne 2012] Senavirathne, G.; Jaszczur, M.; Auerbach, P.A.; Upton, T.G.; Chelico, L.; Goodman, M.F.; Rueda, D. Single-stranded DNA scanning and deamination by APOBEC3G cytidine deaminase at single molecule resolution (2012), J. Biol. Chem., 287, 15826-15835.
[Li 2011] Li, X.; Ma, J.; Zhang, Q.; Zhou, J.; Yin, X.; Zhai, C.; You, X.; Yu, L.; Guo, F.; Zhao, L.; Li, Z.; Zeng, Y.; Cen, S. Functional analysis of the two cytidine deaminase domains in APOBEC3G (2011), Virology, 414, 130-136.
[Shlyakhtenko 2012] Shlyakhtenko, L.S.; Lushnikov, A.Y.; Miyagi, A.; Li, M.; Harris, R.S.; Lyubchenko, Y.L. Nanoscale structure and dynamics of ABOBEC3G complexes with single-stranded DNA (2012), Biochemistry, 51, 6432-6440.
[Jaszczur 2013] Jaszczur, M.; Bertram, J.G.; Pham, P.; Scharff, M.D.; Goodman, M.F. AID and Apobec3G haphazard deamination and mutational diversity (2013), Cell. Mol. Life Sci., 70, 3089-3108.
[Olson 2012] Olson, M.E.; Li, M.; Harris, R.S.; Harki, D.A.. Small-molecule APOBEC3G DNA cytosine deaminase inhibitors based on a 4-amino-1,2,4-triazole-3-thiol scaffold (2012), ChemMedChem, 8, 112-117.
[Coker 2006] Coker, H.A.; Petersen-Mahrt, S.K. The nuclear DNA deaminase AID functions distributively whereas cytoplasmic APOBEC3G has a processive mode of action (2006), DNA Repair, 6, 235-243.
[Pham 2007] Pham, P.; Chelico, L.; Goodman, M.F. DNA deaminases AID and APOBEC3G act processively on single-stranded DNA (2007), DNA Repair, 6, 689-692.
[Furukawa 2009] Furukawa, A.; Nagata, T.; Matsugami, A.; Habu, Y.; Sugiyama, R.; Hayashi, F.; Kobayashi, N.; Yokoyama, S.; Takaku, H.; Katahira, M. Structure, interaction and real-time monitoring of the enzymatic reaction of wild-type APOBEC3G (2009), EMBO J., 28, 440-451.
[Rausch 2009] Rausch, J.W.; Chelico, L.; Goodman, M.F.; Le Grice, S.F. Dissecting APOBEC3G substrate specificity by nucleoside analog interference (2009), J. Biol. Chem., 284, 7047-7058.
[Feng 2011] Feng, Y.; Chelico, L. Intensity of deoxycytidine deamination of HIV-1 proviral DNA by the retroviral restriction factor APOBEC3G is mediated by the noncatalytic domain (2011), J. Biol. Chem., 286, 11415-11426.
[Sadler 2012] Sadler, H.A.; Stenglein, M.D.; Harris, R.S.; Mansky, L.M. APOBEC3G contributes to HIV-1 variation through sublethal mutagenesis (2012), J. Virol., 84, 7396-7404.
[Chelico 2006] Chelico, L.; Pham, P.; Calabrese, P.; Goodman, M.F. APOBEC3G DNA deaminase acts processively 3' -> 5' on single-stranded DNA (2006), Nat. Struct. Mol. Biol., 13, 392-399.
[Zhang 2003] Zhang, H.; Yang, B.; Pomerantz, R.J.; Zhang, C.; Arunachalam, S.C.; Gao, L. The cytidine deaminase CEM15 induces hypermutation in newly synthesized HIV-1 DNA (2003), Nature, 424, 94-98.
[Holden 2008] Holden, L.G.; Prochnow, C.; Chang, Y.P.; Bransteitter, R.; Chelico, L.; Sen, U.; Stevens, R.C.; Goodman, M.F.; Chen, X.S. Crystal structure of the anti-viral APOBEC3G catalytic domain and functional implications (2008), Nature, 456, 121-124.
[Suspene 2004] Suspene, R.; Sommer, P.; Henry, M.; Ferris, S.; Guetard, D.; Pochet, S.; Chester, A.; Navaratnam, N.; Wain-Hobson, S.; Vartanian, J.P. APOBEC3G is a single-stranded DNA cytidine deaminase and functions independently of HIV reverse transcriptase (2004), Nucleic Acids Res., 32, 2421-2429.
[Monajemi 2012] Monajemi, M.; Woodworth, C.F.; Benkaroun, J.; Grant, M.; Larijani, M. Emerging complexities of APOBEC3G action on immunity and viral fitness during HIV infection and treatment (2012), Retrovirology, 9, 35.
[Lu 2015] Lu, X.; Zhang, T.; Xu, Z.; Liu, S.; Zhao, B.; Lan, W.; Wang, C.; Ding, J.; Cao, C. Crystal structure of DNA cytidine deaminase ABOBEC3G catalytic deamination domain suggests a binding mode of full-length enzyme to single-stranded DNA (2015), J. Biol. Chem., 290, 4010-4021.
[Holtz 2013] Holtz, C.M.; Sadler, H.A.; Mansky, L.M. APOBEC3G cytosine deamination hotspots are defined by both sequence context and single-stranded DNA secondary structure (2013), Nucleic Acids Res., 41, 6139-6148.
[Zhu 2015] Zhu, Y.P.; Peng, Z.G.; Wu, Z.Y.; Li, J.R.; Huang, M.H.; Si, S.Y.; Jiang, J.D. Host APOBEC3G protein inhibits HCV replication through direct binding at NS3 (2015), PLoS ONE, 10, e0121608.
[Adolph 2018] Adolph, M.B.; Love, R.P.; Chelico, L. Biochemical basis of APOBEC3 deoxycytidine deaminase activity on diverse DNA substrates (2018), ACS Infect. Dis., 4, 224-238 .
[Maiti 2018] Maiti, A.; Myint, W.; Kanai, T.; Delviks-Frankenberry, K.; Sierra Rodriguez, C.; Pathak, V.K.; Schiffer, C.A.; Matsuo, H. Crystal structure of the catalytic domain of HIV-1 restriction factor APOBEC3G in complex with sDNA (2018), Nat. Commun., 9, 2460 .